MNXR109632: R05495

Reaction: ethylbenzene (MNXM2120) + H2O (WATER) = 1-phenylethanol (MNXM4946)
Not balanced or not checked.
Compounds:
- ethylbenzene (MNXM2120; chebi:16101), C8H10, charge 0, SMILES CCC1=CC=CC=C1
- H2O (WATER; mnx:WATER), H2O, charge 0, SMILES [H]O[H]
- 1-phenylethanol (MNXM4946; chebi:669), C8H10O, charge 0, SMILES CC(O)C1=CC=CC=C1
EC numbers: 1.17.-.-

The same reaction in each source database:
- KEGG R05495: Ethylbenzene + H2O <=> 1-Phenylethanol + 2 H+
- ModelSEED rxn03787 (R05495): H2O + Ethylenzene = 2 H+ + 1-Phenylethanol
